Sulfate assimilation pathway
Roles for nucleotide phosphatases in sulfate assimilation and skeletal disease. Benjamin H. Hudson, et al. Adv Biol Regul. ;52(1):10.1016/j.advenzreg.2011.11.002. PMC3845023, F1

Overview of the sulfate assimilation pathway in metazoans, yeast, and plants. The boxed numbers represent the various enzyme-catalyzed reactions and the genes that encode for the activities from the representative species M. Musculus, S. Cerevisiae, and A. Thaliana. Of note, yeast are capable of incorporating inorganic sulfate into sulfur-containing amino acids while metazoans instead utilize sulfate for the modification of small molecules, lipids, and proteoglycans. Plants contain the enzymes necessary for both aspects of the pathway.

Automatic matches of the figure's words to Homo sapiens gene names (unchecked): PAPSS2, PAPSS1, BPNT1, SLC35B1, SLC35B2
